Ligand: HS-142-1
Type: natural product

Targets:
- Guanylyl cyclase-A [NPR1] (antagonist, selective; human; PMID 1674870)
- Guanylyl cyclase-B [NPR2] (antagonist, selective; human; PMID 1674870)